Regulated entity: glycine zwitterion
Type: small molecule
Organism: Homo sapiens
Identifier: CHEBI:57305

Curated causal relations that act on it:
1. SHMT1 (Serine hydroxymethyltransferase, cytosolic) up-regulates the quantity of glycine zwitterion (small molecule) by chemical modification.
  Evidence (PMID 11802770; Homo sapiens): HTMLA might be identical to serine hydroxymethyltransferase (SHMT; EC 2.1.2.1), since it has been shown that SHMT purified from rabbit liver acts upon HTML, yielding TMABA and glycine.
2. 3-hydroxy-N(6),N(6),N(6)-trimethyl-L-lysine (small molecule) up-regulates the quantity of glycine zwitterion (small molecule) as its precursor.
  Evidence (PMID 11802770; Homo sapiens): HTMLA might be identical to serine hydroxymethyltransferase (SHMT; EC 2.1.2.1), since it has been shown that SHMT purified from rabbit liver acts upon HTML, yielding TMABA and glycine.